Pathway: glycine biosynthesis
Organism: Buchnera aphidicola subsp. Schizaphis graminum (strain Sg)

Class: Amino-acid biosynthesis

Sub-pathway: glycine from L-serine
Step 1 of 1: Serine hydroxymethyltransferase, gene glyA (BUsg_278), UniProt Q8K9P2, EC 2.1.2.1
  (6R)-5,10-methylene-5,6,7,8-tetrahydrofolate + glycine + H2O = (6S)-5,6,7,8-tetrahydrofolate + L-serine [RHEA:15481]
  Cofactors: pyridoxal 5'-phosphate
  Location: Cytoplasm
  Function: Catalyzes the reversible interconversion of serine and glycine with tetrahydrofolate (THF) serving as the one-carbon carrier. This reaction serves as the major source of one-carbon groups required for the biosynthesis of purines, thymidylate, methionine, and other important biomolecules. Also exhibits THF-independent aldolase activity toward beta-hydroxyamino acids, producing glycine and aldehydes, via a retro-aldol mechanism.
  Evidence for the pathway: by sequence model
